MNXR161699: Phospholipid: diacylglycerol acyltransferase (14:0/20:5(5Z,8Z,11Z,14Z,17Z)/14:0)

Reaction: 1,2-Diacyl-sn-glycerol(14:0/20:5(5Z,8Z,11Z,14Z,17Z)) (MNXM1091508) + Phosphatidylcholine(18:2(9Z,12Z)/14:0) (MNXM1093778) = 1-18:2(9Z,12Z)-2-lysophosphatidylcholine (MNXM1091653) + Triacylglycerol (14:0/20:5(5Z,8Z,11Z,14Z,17Z)/14:0) (MNXM1094162)
Not balanced or not checked.
Compounds:
- 1,2-Diacyl-sn-glycerol(14:0/20:5(5Z,8Z,11Z,14Z,17Z)) (MNXM1091508; biggM:12dgr140205n3)
- Phosphatidylcholine(18:2(9Z,12Z)/14:0) (MNXM1093778; biggM:pc182n6140)
- 1-18:2(9Z,12Z)-2-lysophosphatidylcholine (MNXM1091653; biggM:1agpc182)
- Triacylglycerol (14:0/20:5(5Z,8Z,11Z,14Z,17Z)/14:0) (MNXM1094162; biggM:tag140205n3140)

The same reaction in each source database:
- BiGG PLDAGAT_MYRS_EPA_MYRS_PC_8_c (Phospholipid: diacylglycerol acyltransferase (14:0/20:5(5Z,8Z,11Z,14Z,17Z)/14:0)): 1-18:2(9Z,12Z)-2-lysophosphatidylcholine + Triacylglycerol (14:0/20:5(5Z,8Z,11Z,14Z,17Z)/14:0) = 1,2-Diacyl-sn-glycerol(14:0/20:5(5Z,8Z,11Z,14Z,17Z)) + Phosphatidylcholine(18:2(9Z,12Z)/14:0)
